A Model for Polyisoprenoid Biosynthesis in the Context of Leaf Isoprenoid Metabolism
Polyprenols Are Synthesized by a Plastidial cis-Prenyltransferase and Influence Photosynthetic Performance. Tariq A. Akhtar, et al. Plant Cell. 2017 Jul;29(7):1709-1725. PMC5559739, F8

A Model for Polyisoprenoid Biosynthesis in the Context of Leaf Isoprenoid Metabolism. and are synthesized by both the cytosolic and plastidial pathways. The formation of trans-prenyl diphosphates from and in these respective cellular compartments results in a spatially distinct pool of plant polyisoprenoids: Cytosolic is utilized for dolichol biosynthesis and the plastidial pool of is the precursor for polyprenol biosynthesis. Polyprenols, as well as other -derived isoprenoids, are incorporated into the thylakoid membranes and also into the envelope membranes of plastids. Intermediates: farnesyl diphosphate, ; glyceraldehyde-3-phosphate, G3P; geranyl diphosphate, ; geranylgeranyl diphosphate, . Dotted lines indicate multiple steps in the biosynthetic pathway. ω and α represent the terminal isoprene units in dolichols and polyprenols.
